MNXR119814: 1-acylglycerol-3-phosphate O-acyltransferase

Reaction: a phosphatidate (MNXM1107831) + CoA (MNXM727276) = a 1-acyl-sn-glycero-3-phosphate (MNXM728506) + an acyl-CoA (MNXM729253)
Not balanced or not checked.
Compounds:
- a phosphatidate (MNXM1107831; metacycM:L-PHOSPHATIDATE), C5H5O8P*2, charge -2, SMILES [*]C(=O)OC[C@H](COP(=O)([O-])[O-])OC([*])=O
- CoA (MNXM727276; chebi:57287), C21H32N7O16P3S, charge -4, SMILES CC(C)(COP(=O)([O-])OP(=O)([O-])OC[C@H]1O[C@@H](N2C=NC3=C2N=CN=C3N)[C@H](O)[C@@H]1OP(=O)([O-])[O-])[C@@H](O)C(=O)NCCC(=O)NCCS
- a 1-acyl-sn-glycero-3-phosphate (MNXM728506; chebi:57970), C4H6O7P*, charge -2, SMILES [*]C(=O)OC[C@@H](O)COP(=O)([O-])[O-]
- an acyl-CoA (MNXM729253; metacycM:ACYL-COA), C22H31N7O17P3S*, charge -4, SMILES [*]C(=O)SCCNC(=O)CCNC(=O)[C@H](O)C(C)(C)COP(=O)([O-])OP(=O)([O-])OC[C@H]1O[C@@H](N2C=NC3=C2N=CN=C3N)[C@H](O)[C@@H]1OP(=O)([O-])[O-]
EC numbers: 2.3.1.51 (1-acylglycerol-3-phosphate O-acyltransferase)

The same reaction in each source database:
- MetaCyc RXN-1623: an acyl-CoA + a 2-lysophosphatidate => a phosphatidate + coenzyme A
